Organism: Escherichia coli K-12 MG1655
Source: ECMDB

Pathway: Secondary metabolites: Autoinducer biosynthesis (PW000964)